# Adenylosuccinate lyase (ADE13, YLR359W, UniProt Q05911); also called ASL, Adenylosuccinase, ASase

Organism: Saccharomyces cerevisiae S288C
EC: 4.3.2.2
General function: Involved in catalytic activity
Specific function: N(6)-(1,2-dicarboxyethyl)AMP = fumarate + AMP

## Pathways
Alanine, aspartate and glutamate metabolism (ec00250); Purine metabolism (ec00230)

## Reactions
SAICAR <=> 5-Amino-1-(5-phospho-D-ribosyl)imidazole-4-carboxamide + Fumaric acid
Adenylsuccinic acid <=> Adenosine monophosphate + Fumaric acid

## Metabolites
Adenylsuccinic acid; Adenosine monophosphate; Fumaric acid; Phosphoribosyl formamidocarboxamide; SAICAR; (2S)-2-[5-Amino-1-(5-phospho-beta-D-ribosyl)imidazole-4-carboxamido]succinic acid; 5-Amino-1-(5-phospho-D-ribosyl)imidazole-4-carboxamide; N6-(1,2-Dicarboxyethyl)-AMP

## Gene Ontology
Function: lyase activity; carbon-nitrogen lyase activity; amidine-lyase activity; N6-(1,2-dicarboxyethyl)AMP AMP-lyase (fumarate-forming) activity; catalytic activity
Process: purine nucleotide biosynthetic process; purine ribonucleotide biosynthetic process; metabolic process; nitrogen compound metabolic process; cellular nitrogen compound metabolic process; nucleobase, nucleoside, nucleotide and nucleic acid metabolic process; nucleobase, nucleoside and nucleotide metabolic process; nucleoside phosphate metabolic process; nucleotide metabolic process; purine nucleotide metabolic process

## References
PMID 9169871, PMID 12872131, PMID 18407956